Lipofuscin
Rattus norvegicus, Comparative Toxicogenomics Database, MeSH D008062

Effects on cell and tissue processes:
- [Sodium Fluoride affects pigment biosynthetic process] which results in increased abundance of Lipofuscin, in CA1 Region, Hippocampal, Neurons (PMID 35172196)
